Reaction: beta-D-glucose 6-phosphate (MNXM1105856) = 2-deoxy-L-scyllo-inosose (MNXM4287) + phosphate (MNXM9)
Mass and charge balanced.

The same reaction in each source database:
- ModelSEED: beta-D-Glucose 6-phosphate = Phosphate + 2-Deoxyinosose

Names: D-glucose-6-phosphate phosphate-lyase (2-deoxy-scyllo-inosose-forming); R08617
EC numbers: 4.2.3.-
Source identifiers: ModelSEED rxn15772
MetaNetX MNXR173581
